Halogenated Diphenyl Ethers
Sparus aurata, Comparative Toxicogenomics Database, MeSH D055768

Interactions in context:
- Halogenated Diphenyl Ethers inhibits the reaction [Triiodothyronine binds to TTR protein] (PMID 17553549)
